Pathway: GMP biosynthesis
Organism: Natranaerobius thermophilus (strain ATCC BAA-1301 / DSM 18059 / JW/NM-WN-LF)

Class: Purine metabolism

Sub-pathway: GMP from XMP (L-Gln route)
Step 1 of 1: GMP synthase [glutamine-hydrolyzing], gene guaA (Nther_0452), UniProt B2A5V5, EC 6.3.5.2
  XMP + L-glutamine + ATP + H2O = GMP + L-glutamate + AMP + diphosphate + 2 H(+) [RHEA:11680]
  Evidence for the pathway: by sequence model
